A drug

Efficacy:
Pharmaceutic aid (color)

This drug is Ferric oxide (NF).
KEGG drug D04168

Comment:
Component of Fesin (TN)
Same as: C19424

Cross-references:
CAS: 1309-37-1
PubChem: 47206114
ChEBI: 50819
NIKKAJI: J44.888E
